A KEGG ortholog group

## Reactions catalysed
  2 S-Adenosyl-L-methionine + Cytidine 5'-{[hydroxy(2-hydroxyethyl)phosphonoyl]phosphate} + Reduced acceptor <=> S-Adenosyl-L-homocysteine + 5'-Deoxyadenosine + L-Methionine + Cytidine 5'-({hydroxy[(S)-2-hydroxypropyl]phosphonoyl}phosphate) + Acceptor (R12497)
  2-Hydroxyethylphosphonate + Methylcobalamin + S-Adenosyl-L-methionine + H+ + e- <=> (S)-2-Hydroxypropylphosphonate + Cob(II)alamin + 5'-Deoxyadenosine + L-Methionine (R08862)

## Pathways
  Biosynthesis of various antibiotics (map00998)
  Metabolic pathways (map01100)
  Biosynthesis of secondary metabolites (map01110)

## Modules
  Fosfomycin biosynthesis, phosphoenolpyruvate => fosfomycin (M00903)

## Functional classification
  Enzymes > 2. Transferases > 2.1  Transferring one-carbon groups > 2.1.1  Methyltransferases > 2.1.1.308  cytidylyl-2-hydroxyethylphosphonate methyltransferase

This ortholog is phosphonoacetaldehyde methylase.
KEGG ortholog K12902
Symbol: fom3
EC: 2.1.1.308

## References
  Hidaka T et al. Sequence of a P-methyltransferase-encoding gene isolated from a bialaphos-producing Streptomyces hygroscopicus. Gene 158:149-50 (1995) PMID:7789803
  Metcalf WW and van der Donk WA. Biosynthesis of phosphonic and phosphinic acid natural products. Annu Rev Biochem 78:65-94 (2009) doi:10.1146/annurev.biochem.78.091707.100215
  Woodyer RD et al. New insight into the mechanism of methyl transfer during the biosynthesis of fosfomycin. Chem Commun (Camb) 359-61 (2007) doi:10.1039/b614678c
